CDP-D-arabitol biosynthesis (MetaCyc pathway)

4 reactions in ModelSEED biochemistry, ordered through shared intermediates.

1. CTP + H+ + D-Xylulose5-phosphate <=> PPi + CDP-D-xylulose
  D-xylulose-5-phosphate cytidylyltransferase, rxn23390; EC 2.7.7.-; dG'0 -2.4 +/- 0.5 kcal/mol (eQuilibrator)
2. H+ + CDP-D-xylulose + NADH-P-OR-NOP <=> CDP-D-arabinitol + NAD-P-OR-NOP
  CDP-D-xylulose reductase, rxn23391
3. NADPH + H+ + CDP-D-xylulose <=> NADP + CDP-D-arabinitol
  CDP-D-xylulose reductase, rxn37179; dG'0 -6.8 +/- 0.3 kcal/mol (eQuilibrator)
4. NADH + H+ + CDP-D-xylulose <=> NAD + CDP-D-arabinitol
  CDP-D-xylulose reductase, rxn37180; dG'0 -6.8 +/- 0.3 kcal/mol (eQuilibrator)

Classes: CDP-sugar Biosynthesis; Sugar Nucleotide Biosynthesis; Sugar Biosynthesis; Carbohydrate Biosynthesis